Organism: Pseudomonas aeruginosa PAO1
Location: Cytoplasmic
General function: histidine catabolic process to glutamate and formamide, histidine catabolic process
Specific function: formimidoylglutamase activity, metal ion binding

Protein: probable arginase family protein (PA3175)